etiron
Ovis aries, Comparative Toxicogenomics Database, MeSH C007687

Interactions in context:
- etiron binds to and results in decreased activity of NOS2 protein (PMID 9421461)
